# (Gal)2 (GalNAc)1 (GlcNAc)1 (Neu5Ac)1 (S)1
KEGG glycan G05910

## Properties
  Mass: 1120
  Composition: (Gal)2 (GalNAc)1 (GlcNAc)1 (Neu5Ac)1 (S)1

## Cross-references
  CCSD
  GlyTouCan: G32289FM
  JCGGDB: JCGG-STR012024
